Man3-GlcNAc3-Xyl-Proteins (cpd37155) in ModelSEED biochemistry

formula C51H84N5O36R2, charge 1; SMILES *[NH2+][C@@H](CC(=O)N[C@@H]1O[C@H](CO)[C@@H](O[C@@H]2O[C@H](CO)[C@@H](O[C@@H]3O[C@H](CO[C@H]4O[C@H](CO)[C@@H](O)[C@H](O)[C@@H]4O)[C@@H](O)[C@H](O[C@H]4O[C@H](CO)[C@@H](O)[C@H](O)[C@@H]4O[C@@H]4O[C@H](CO)[C@@H](O)[C@H](O)[C@H]4NC(C)=O)[C@@H]3O[C@@H]3OC[C@@H](O)[C@H](O)[C@H]3O)[C@H](O)[C@H]2NC(C)=O)[C@H](O)[C@H]1NC(C)=O)C(*)=O

Synonyms: Man3GlcNAc3Xyl-[protein]; a beta-D-GlcNAc-(1->2)-alpha-D-Man-(1->3)-[alpha-D-Man-(1->6)]-[beta-D-Xyl-(1->2)]-beta-D-Man-(1->4)-beta-D-GlcNAc-(1->4)-beta-D-GlcNAc-N-Asn-[protein]

MetaCyc Man3-GlcNAc3-Xyl-Proteins

Formed in:
- 2 H2O + Man5-GlcNAc3-Xyl-Proteins <=> 2 alpha-D-Mannose + Man3-GlcNAc3-Xyl-Proteins (rxn43284, EC 3.2.1.114)
- UDP-xylose + 2-N-linked-Glycan <=> UDP + H+ + Man3-GlcNAc3-Xyl-Proteins (rxn45001)
Consumed in:
- UDP-N-acetylglucosamine + Man3-GlcNAc3-Xyl-Proteins <=> UDP + H+ + GnGnX-GP (rxn46772)